Reaction: UDP-4-deoxy-4-formamido-L-arabinose:undecaprenyl-phosphate 4-deoxy-4-formamido-L-arabinosyltransferase
KEGG reaction R07661

Equation
UDP-L-Ara4FN + di-trans,poly-cis-Undecaprenyl phosphate <=> Undecaprenyl phosphate alpha-L-Ara4FN + UDP

Compounds
UDP (C00015, C9H14N2O12P2)
UDP-L-Ara4FN (C16154, C15H23N3O16P2)
Undecaprenyl phosphate alpha-L-Ara4FN (C16156, C61H100NO8P)
di-trans,poly-cis-Undecaprenyl phosphate (C17556, C55H91O4P)

Substrate-product pairs
UDP / UDP-L-Ara4FN (RC00005)
Undecaprenyl phosphate alpha-L-Ara4FN / di-trans,poly-cis-Undecaprenyl phosphate (RC00005)
UDP-L-Ara4FN / Undecaprenyl phosphate alpha-L-Ara4FN (RC02954)

Pathways
Biosynthesis of various nucleotide sugars (map00541)
Metabolic pathways (map01100)

Modules
Und-P-alpha-L-Ara4N biosynthesis, UDP-Glc => UDP-L-Ara4FN => Und-P-alpha-L-Ara4N (M00761)

Enzymes
2.7.8.31 undecaprenyl-phosphate glucose phosphotransferase (EC 2.4.2.53)

Orthologs
undecaprenyl-phosphate 4-deoxy-4-formamido-L-arabinose transferase (arnC, pmrF, K10012): E. coli arnC

Cross-references
RHEA: 27725
